# tnf ngf
Organism: Homo sapiens
Source: HPMR, functional category of intercellular communication
Parent category: receptor

Members (28):
- CD27, EDA2R, EDAR, FAS, LTBR, NGFR, RELT, TNFRSF10A, TNFRSF10B, TNFRSF10C, TNFRSF10D, TNFRSF11A, TNFRSF11B, TNFRSF12A, TNFRSF13B, TNFRSF13C, TNFRSF14, TNFRSF17, TNFRSF18, TNFRSF1A, TNFRSF1B, TNFRSF21, TNFRSF25, TNFRSF4, TNFRSF6B, TNFRSF8, TNFRSF9, TRAF5